lin7c (ZFIN:ZDB-GENE-041011-2)
GO-CAM causal activity model. Organism: Danio rerio.

Annotated activities:
- lin7c has L27 domain binding; input pals1a [physical interaction: PMID 19759292]
- lin7c acts causally upstream of or within maintenance of epithelial cell apical/basal polarity [mutant phenotype: PMID 19759292]